Organism: Escherichia coli O81 (strain ED1a)

Member: L-rhamnose mutarotase, gene rhaM (ECED1_4602), UniProt B7MQZ1, EC 5.1.3.32
  alpha-L-rhamnose = beta-L-rhamnose [RHEA:25584]
  Location: Cytoplasm
  Evidence for the pathway: by sequence model

Pathway: L-rhamnose metabolism (carbohydrate metabolism) in Escherichia coli O81 (strain ED1a).
